A compound

Properties:
- Formula: C24H42O7P2
- Exact mass: 504.2406
- Mol weight: 504.53

Name of this compound: SR 12813
KEGG compound C15628
Also called: GW 485801

Cross-references:
- CAS: 126411-39-0
- PubChem: 17396618
- ChEBI: 77317
- PDB-CCD: SRL[PDBj]
- J-GLOBAL: J746.005H
